5,10-Methenyltetrahydromethanopterin (cpd02655) in ModelSEED biochemistry

formula C31H41N6O16P, charge -2, mass 784.0; SMILES C[C@@H]1Nc2nc(N)[nH]c(=O)c2N2C=[N+](c3ccc(C[C@H](O)[C@H](O)[C@H](O)CO[C@H]4O[C@H](COP(=O)([O-])O[C@@H](CCC(=O)[O-])C(=O)[O-])[C@@H](O)[C@H]4O)cc3)[C@H](C)[C@@H]12; InChIKey RANKJVUGLXUXOL-CAFBYHECSA-L

Synonyms: 1-{4-[(6S,6aR,7R)-3-amino-6,7-dimethyl-1-oxo-1,2,5,6,6a,7-hexahydro-8H-imidazo[1,5-f]pteridin-10-ium-8-yl]phenyl}-1-deoxy-5-O-[5-O-({[(1S)-1,3-dicarboxylatopropyl]oxy}phosphinato)-alpha-D-ribofuranosyl]-D-ribitol; 5,10-(methanylylidene)tetrahydromethanopterin dianion; 5,10-Methenyl-5,6,7,8-tetrahydromethanopterin; 5,10-methenyl-5,6,7,8-tetrahydromethanopterin; 5,10-methenyl-H4MPT; 5,10-methenyl-tetrahydromethanopterin; N5,N10-Methenyltetrahydromethanopterin; N5,N10-methenyl-5,6,7,8-tetrahydromethanopterin

KEGG C04330; MetaCyc METHENYLTETRAHYDROMETHANOPTERIN; ChEBI 58337

Formed in:
- H+ + Coenzyme F420 + 5,10-Methylenetetrahydromethanopterin <=> Reduced coenzyme F420 + 5,10-Methenyltetrahydromethanopterin (rxn03079, EC 1.12.98.2, 1.5.98.1)
- NADP + 5,10-Methylenetetrahydromethanopterin <=> NADPH + 5,10-Methenyltetrahydromethanopterin (rxn07848, EC 1.5.1.-)
- H+ + 5,10-Methylenetetrahydromethanopterin + Oxidized-Factor-F420 <=> 5,10-Methenyltetrahydromethanopterin + Reduced-Factor-F420 (rxn17255, EC 1.5.98.1, 1.5.99.9)
- 5,10-Methylenetetrahydromethanopterin + NAD-P-OR-NOP <=> 5,10-Methenyltetrahydromethanopterin + NADH-P-OR-NOP (rxn23813, EC 1.5.1.-)
- NAD + 5,10-Methylenetetrahydromethanopterin <=> NADH + 5,10-Methenyltetrahydromethanopterin (rxn37236, EC 1.5.1.-)
- NADP + 5,10-methylene-tetrahydromethanopterin (iminium form) <=> NADPH + H+ + 5,10-Methenyltetrahydromethanopterin (rxn43827)
- 2 H+ + 5,10-Methylenetetrahydromethanopterin + oxidized coenzyme F420-(gamma-L-Glu)(n) <=> 5,10-Methenyltetrahydromethanopterin + reduced coenzyme F420-(gamma-L-Glu)(n) (rxn49087)
Consumed in:
- H2O + 5,10-Methenyltetrahydromethanopterin <=> H+ + 5-Formyl-H4MPT (rxn02480, EC 3.5.4.27)
- 5,10-Methenyltetrahydromethanopterin + H2 <=> H+ + 5,10-Methylenetetrahydromethanopterin (rxn06696, EC 1.12.98.2)
- H2O + 5,10-Methenyltetrahydromethanopterin <=> H+ + 10-formyl-5,6,7,8-tetrahydromethanopterin (rxn48522)
- H2O + 5,10-Methenyltetrahydromethanopterin <=> H+ + N(5)-formyl-5,6,7,8-tetrahydromethanopterin (rxn49250)